Proteome Modulation in Peripheral Blood Mononuclear Cells of Peste des Petits Ruminants Vaccinated Goats and Sheep
Proteome Modulation in Peripheral Blood Mononuclear Cells of Peste des Petits Ruminants Vaccinated Goats and Sheep. Sajad Ahmad Wani, et al. Front Vet Sci. 2021;8:670968. PMC8493254, F5

Network generated in Ingenuity Pathway Analysis tool of “infectious diseases, antimicrobial response, and inflammatory response” of differentially expressed proteins (DEPs) in vaccinated goats at (A) 5 days post-vaccination (dpv) and (B) 14 dpv. Proteins that were upregulated are shown in red, and those that were downregulated are shown in green. Proteins in white were not significantly dysregulated. Symbol shape indicates gene function.

Text mining of the figure suggests these Homo sapiens genes: TRIM25, IRF3, ISG15, RTP4, CLEC4G, IRF6, TRAF4, NCR3, NGF, DHX58, MX1, DLX3, IFIT1, IFIT3, ZBP1, TLR3, TLR4
